Organism: Homo sapiens

Regulation collected from pathway and interaction resources:
- CDC34 (Ubiquitin-conjugating enzyme E2 R1) activates [this complex] [SIGNOR; PMID 25425648]
- CLU (Clusterin) activates [this complex] [SIGNOR; PMID 20068069]
- FBXO33 (F-box only protein 33) activates [this complex] [SIGNOR; PMID 16797541]

Intercellular roles and location: intracellular

Target: BTRC+CUL1+SKP1
Identifier: complex of P63208_Q13616_Q9Y297